Reaction: (12R)-hydroperoxy-(5Z,8Z,10E,14Z)-eicosatetraenoate = (8R)-hydroxy-(11R,12R)-epoxy-(5Z,9E,14Z)-eicosatrienoate
Mass and charge balanced.
Compounds:
- (12R)-hydroperoxy-(5Z,8Z,10E,14Z)-eicosatetraenoate (MNXM13994; chebi:75230), C20H31O4, charge -1, SMILES CCCCC/C=C\C[C@H](/C=C/C=C\C/C=C\CCCC(=O)[O-])OO
- (8R)-hydroxy-(11R,12R)-epoxy-(5Z,9E,14Z)-eicosatrienoate (MNXM146463; chebi:75232), C20H31O4, charge -1, SMILES CCCCC/C=C\C[C@H]1O[C@@H]1/C=C/[C@H](O)C/C=C\CCCC(=O)[O-]

The same reaction in each source database:
- MetaCyc: (12R)-HpETE => (5Z,9E,14Z)-(8R,11R,12R)-8-hydroxy-11,12-epoxyicosa-5,9,14-trienoate
- Rhea: (12R)-hydroperoxy-(5Z,8Z,10E,14Z)-eicosatetraenoate = (8R)-hydroxy-(11R,12R)-epoxy-(5Z,9E,14Z)-eicosatrienoate
- ModelSEED: 12(R)-HPETE = (5Z,9E,14Z)-(8R,11R,12R)-8-hydroxy-11,12-epoxyicosa-5,9,14-trienoate

Names: hydroperoxy icosatetraenoate isomerase
EC numbers: 5.4.4.7 (hydroperoxy icosatetraenoate isomerase)
Source identifiers: MetaCyc RXN-14952, Rhea 37939, ModelSEED rxn43763
MetaNetX MNXR119031
